Fang2011 - Genome-scale metabolic network of Burkholderia cenocepacia (iKF1028) (BioModels MODEL1507180051): Transport reactions
Organism: Burkholderia cenocepacia
112 reactions.

- H+ [extra_organism] + D-Gluconic acid [extra_organism] ⇌ H+ [cytosol] + D-Gluconic acid [cytosol]. D-gluconate transport via proton symport, reversible, no gene assigned.
- NH4+ [extra_organism] ⇌ NH4+ [cytosol]. NH3t, no gene assigned.
- Formate [extra_organism] ⇌ Formate [cytosol]. FORt, no gene assigned.
- L-Alanine [extra_organism] + Sodium [extra_organism] ⇌ L-Alanine [cytosol] + Sodium [cytosol]. probable AGCS sodium/alanine/glycine symporter, no gene assigned.
- Glycerol [cytosol] ⇌ Glycerol [extra_organism]. glycerol transport via channel, no gene assigned.
- H+ [extra_organism] + D-Glucarate [extra_organism] ⇌ H+ [cytosol] + D-Glucarate [cytosol]. D-glucarate transport via proton symport, reversible, no gene assigned.
- H+ [extra_organism] + D-Galactonate [extra_organism] ⇌ H+ [cytosol] + D-Galactonate [cytosol]. GALCTNt2r, no gene assigned.
- H+ [extra_organism] + L-Tyrosine [extra_organism] ⇌ H+ [cytosol] + L-Tyrosine [cytosol]. L-tyrosine reversible transport via proton symport, no gene assigned.
- Glycine [extra_organism] + H+ [extra_organism] ⇌ Glycine [cytosol] + H+ [cytosol]. glycine reversible transport via proton symport, no gene assigned.
- Calcium [cytosol] + H+ [extra_organism] ⇌ H+ [cytosol] + Calcium [extra_organism]. Ca2+:H+ antiporter, no gene assigned.
- Calcium [cytosol] + Sodium [extra_organism] ⇌ Sodium [cytosol] + Calcium [extra_organism]. calcium / sodium antiporter, no gene assigned.
- 5-Oxoproline [extra_organism] ⇌ 5-Oxoproline [cytosol]. Pyroglutamic acid transport via diffusion, no gene assigned.
- (S)-Malate [extra_organism] + Citrate [extra_organism] ⇌ (S)-Malate [cytosol] + Citrate [cytosol]. citrate/malate transporter, no gene assigned.
- H+ [extra_organism] + Citrate [extra_organism] ⇌ H+ [cytosol] + Citrate [cytosol]. citrate transport in/out via proton symport, no gene assigned.
- H+ [extra_organism] + (R)-3-Hydroxybutanoate [extra_organism] ⇌ H+ [cytosol] + (R)-3-Hydroxybutanoate [cytosol]. (R)-3-Hydroxybutanoate transport via H+ symport, no gene assigned.
- Cobalt [cytosol] ⇌ Cobalt [extra_organism]. cobalt transport in/out via permease (no H+), no gene assigned.
- Acetate [extra_organism] + H+ [extra_organism] ⇌ Acetate [cytosol] + H+ [cytosol]. ACt2r, no gene assigned.
- 2-Oxoglutarate [extra_organism] + H+ [extra_organism] ⇌ 2-Oxoglutarate [cytosol] + H+ [cytosol]. AKGt2r, no gene assigned.
- L-Glutamate [extra_organism] + H+ [extra_organism] ⇌ L-Glutamate [cytosol] + H+ [cytosol]. GLUt2r, no gene assigned.
- Sodium [cytosol] + H+ [extra_organism] ⇌ H+ [cytosol] + Sodium [extra_organism]. sodium proton antiporter (H:NA is 1:1), no gene assigned.
- cis-Aconitate [extra_organism] ⇌ cis-Aconitate [cytosol]. cis Aconitate transport via diffusion, no gene assigned.
- H+ [extra_organism] + 2-Dehydro-3-deoxy-D-gluconate [extra_organism] ⇌ H+ [cytosol] + 2-Dehydro-3-deoxy-D-gluconate [cytosol]. 2-dehydro-3-deoxy-D-gluconate transport via proton symport, reversible, no gene assigned.
- Glycolaldehyde [extra_organism] ⇌ Glycolaldehyde [cytosol]. Glycoaldehydye reversible transport, no gene assigned.
- CO2 [extra_organism] ⇌ CO2 [cytosol]. CO2 transporter via diffusion, no gene assigned.
- 2 H+ [extra_organism] + Succinamic Acid [extra_organism] ⇌ 2 H+ [cytosol] + Succinamic Acid [cytosol]. Succinamic acid transport via proton, no gene assigned.
- Oxygen [extra_organism] ⇌ Oxygen [cytosol]. O2t, no gene assigned.
- Orthophosphate [extra_organism] + H+ [extra_organism] ⇌ Orthophosphate [cytosol] + H+ [cytosol]. phosphate reversible transport via symport, no gene assigned.
- L-Tryptophan [extra_organism] + H+ [extra_organism] ⇌ L-Tryptophan [cytosol] + H+ [cytosol]. L-tryptophan reversible transport via proton symport, no gene assigned.
- H2O [extra_organism] ⇌ H2O [cytosol]. H2O transport via diffusion, no gene assigned.
- H+ [extra_organism] + Quinate [extra_organism] ⇌ H+ [cytosol] + Quinate [cytosol]. Quinic acid transport via proton, no gene assigned.
- H+ [extra_organism] + (R)-Lactate [extra_organism] ⇌ H+ [cytosol] + (R)-Lactate [cytosol]. D-lactate transport via proton symport, no gene assigned.
- myo-Inositol [extra_organism] + Sodium [extra_organism] ⇌ myo-Inositol [cytosol] + Sodium [cytosol]. inositol transport via sodium symport, no gene assigned.
- H+ [extra_organism] + L-Lactate [extra_organism] ⇌ H+ [cytosol] + L-Lactate [cytosol]. L-LACt2r, no gene assigned.
- Propanoate [extra_organism] → Propanoate [cytosol]. Propionate transport via diffusion, no gene assigned.
- H+ [extra_organism] + Thymidine [extra_organism] → H+ [cytosol] + Thymidine [cytosol]. THMDt2, no gene assigned.
- NADH [cytosol] + NADP+ [cytosol] + 2 H+ [extra_organism] → NAD+ [cytosol] + NADPH [cytosol] + 2 H+ [cytosol]. THD2, no gene assigned.
- H2O [cytosol] + ATP [cytosol] + L-Threonine [extra_organism] → ADP [cytosol] + Orthophosphate [cytosol] + H+ [cytosol] + L-Threonine [cytosol]. THRabc, no gene assigned.
- H2O [cytosol] + ATP [cytosol] + L-Serine [extra_organism] → ADP [cytosol] + Orthophosphate [cytosol] + L-Serine [cytosol] + H+ [cytosol]. L-Serine transport via ABC system, no gene assigned.
- cis-2-Dodecenoic acid [cytosol] → cis-2-Dodecenoic acid [extra_organism]. BDSF release, no gene assigned.
- H2O [cytosol] + ATP [cytosol] + D-Galactose [extra_organism] → ADP [cytosol] + Orthophosphate [cytosol] + H+ [cytosol] + D-Galactose [cytosol]. GALabc, no gene assigned.
- H2O [cytosol] + ATP [cytosol] + Potassium [extra_organism] → ADP [cytosol] + Orthophosphate [cytosol] + H+ [cytosol] + Potassium [cytosol]. Potassium ABC transporter, no gene assigned.
- H2O [cytosol] + ATP [cytosol] + L-Isoleucine [extra_organism] → ADP [cytosol] + Orthophosphate [cytosol] + H+ [cytosol] + L-Isoleucine [cytosol]. ILEabc, no gene assigned.
- H2O [cytosol] + ATP [cytosol] + L-Methionine [extra_organism] → ADP [cytosol] + Orthophosphate [cytosol] + L-Methionine [cytosol] + H+ [cytosol]. L-methionine transport via ABC system, no gene assigned.
- Phosphoenolpyruvate [cytosol] + Sucrose [extra_organism] → Pyruvate [cytosol] + Sucrose 6-phosphate [cytosol]. SUCpts, no gene assigned.
- Glycine [extra_organism] + Sodium [extra_organism] → Glycine [cytosol] + Sodium [cytosol]. probable AGCS sodium/alanine/glycine symporter, no gene assigned.
- Oxygen [cytosol] + 5 H+ [cytosol] + 2 Ubiquinol-8 [cytosol] → 2 H2O [cytosol] + 2 Ubiquinone-8 [cytosol] + 5 H+ [extra_organism]. CYTBO3, no gene assigned.
- 2 H+ [extra_organism] + (S)-Malate [extra_organism] → 2 H+ [cytosol] + (S)-Malate [cytosol]. Malate transport via proton symport (2 H), no gene assigned.
- Cobalt [cytosol] + H+ [extra_organism] → H+ [cytosol] + Cobalt [extra_organism]. cobalt transport out via antiport, no gene assigned.
- H2O [cytosol] + ATP [cytosol] + L-Aspartate [extra_organism] → ADP [cytosol] + Orthophosphate [cytosol] + L-Aspartate [cytosol] + H+ [cytosol]. ASPabc, no gene assigned.
- H2O [cytosol] + ATP [cytosol] + Ferrichrome [extra_organism] → ADP [cytosol] + Orthophosphate [cytosol] + H+ [cytosol] + Ferrichrome [cytosol]. ferrichrome transport via ABC system, no gene assigned.
- H2O [cytosol] + ATP [cytosol] + L-Lysine [extra_organism] → ADP [cytosol] + Orthophosphate [cytosol] + L-Lysine [cytosol] + H+ [cytosol]. L-lysine transport via ABC system, no gene assigned.
- H2O [cytosol] + ATP [cytosol] + BCJ_acolipa [cytosol] → ADP [cytosol] + Orthophosphate [cytosol] + BCJ_acolipa [extra_organism]. Lipopolysaccharide transport via ABC, no gene assigned.
- 5'-Methylthioadenosine [cytosol] → 5'-Methylthioadenosine [extra_organism]. 5mta transport irreversible, extracellular, no gene assigned.
- H2O [cytosol] + ATP [cytosol] + L-Histidine [extra_organism] → ADP [cytosol] + Orthophosphate [cytosol] + H+ [cytosol] + L-Histidine [cytosol]. L-histidine transport via ABC system, no gene assigned.
- N-Hexanoyl-L-homoserine lactone [cytosol] → N-Hexanoyl-L-homoserine lactone [extra_organism]. HHL release, no gene assigned.
- H2O [cytosol] + ATP [cytosol] + L-Leucine [extra_organism] → ADP [cytosol] + Orthophosphate [cytosol] + H+ [cytosol] + L-Leucine [cytosol]. LEUabc, no gene assigned.
- H2O [cytosol] + ATP [cytosol] + L-Asparagine [extra_organism] → ADP [cytosol] + Orthophosphate [cytosol] + H+ [cytosol] + L-Asparagine [cytosol]. L-asparagine transport via ABC system, no gene assigned.
- H2O [cytosol] + ATP [cytosol] + L-Glutamine [extra_organism] → ADP [cytosol] + Orthophosphate [cytosol] + L-Glutamine [cytosol] + H+ [cytosol]. L-glutamine transport via ABC system, no gene assigned.
- H2O [cytosol] + ATP [cytosol] + Taurine [extra_organism] → ADP [cytosol] + Orthophosphate [cytosol] + H+ [cytosol] + Taurine [cytosol]. taurine transport via ABC system, no gene assigned.
- 2 Orthophosphate [cytosol] + D-Glucose 6-phosphate [extra_organism] → D-Glucose 6-phosphate [cytosol] + 2 Orthophosphate [extra_organism]. Glucose-6-phosphate transport via phosphate antiport, no gene assigned.
- H+ [extra_organism] + Uridine [extra_organism] → H+ [cytosol] + Uridine [cytosol]. URIt2r, no gene assigned.
- H2O [cytosol] + ATP [cytosol] + Fe-enterobactin [extra_organism] → ADP [cytosol] + Orthophosphate [cytosol] + H+ [cytosol] + Fe-enterobactin [cytosol]. Ferroxamine transport via ABC system, no gene assigned.
- H2O [cytosol] + ATP [cytosol] + L-Arginine [extra_organism] → ADP [cytosol] + Orthophosphate [cytosol] + L-Arginine [cytosol] + H+ [cytosol]. ARGabc, no gene assigned.
- Phosphoenolpyruvate [cytosol] + D-Glucose [extra_organism] → Pyruvate [cytosol] + D-Glucose 6-phosphate [cytosol]. GLCpts, no gene assigned.
- H2O [cytosol] + ATP [cytosol] + Thiamin [extra_organism] → ADP [cytosol] + Orthophosphate [cytosol] + H+ [cytosol] + Thiamin [cytosol]. thiamine transport via ABC system, no gene assigned.
- H2O [cytosol] + ATP [cytosol] + Copper [cytosol] → ADP [cytosol] + Orthophosphate [cytosol] + H+ [cytosol] + Copper [extra_organism]. Copper export via ATPase, no gene assigned.
- Succinate [extra_organism] + 2 H+ [extra_organism] → Succinate [cytosol] + 2 H+ [cytosol]. SUCCt2_2, no gene assigned.
- Oxygen [cytosol] + 8 H+ [cytosol] + 4 Ferrocytochrome c [cytosol] → 2 H2O [cytosol] + 4 Ferricytochrome c [cytosol] + 4 H+ [extra_organism]. cytochrome oxidase bd (ubiquinol-8: 2 protons), no gene assigned.
- H2O [cytosol] + ATP [cytosol] + L-Carnitine [extra_organism] → ADP [cytosol] + Orthophosphate [cytosol] + H+ [cytosol] + L-Carnitine [cytosol]. L-carnitine transport via ABC system, no gene assigned.
- H2O [cytosol] + ATP [cytosol] + Nitrate [extra_organism] → ADP [cytosol] + Orthophosphate [cytosol] + H+ [cytosol] + Nitrate [cytosol]. Nitrate ABC transport, no gene assigned.
- 2 H+ [cytosol] + Nitrate [cytosol] + Ubiquinol-8 [cytosol] → H2O [cytosol] + Nitrite [cytosol] + Ubiquinone-8 [cytosol] + 2 H+ [extra_organism]. Nitrate reductase (Ubiquinol-8), no gene assigned.
- Nitrite [cytosol] + H+ [extra_organism] → H+ [cytosol] + Nitrite [extra_organism]. nitrate transport in via proton symport, no gene assigned.
- H2O [cytosol] + ATP [cytosol] + 4-Hydroxy-L-proline [extra_organism] → ADP [cytosol] + Orthophosphate [cytosol] + H+ [cytosol] + 4-Hydroxy-L-proline [cytosol]. Hydroxy-L-proline transport via ABC, no gene assigned.
- L-Proline [extra_organism] + Sodium [extra_organism] → L-Proline [cytosol] + Sodium [cytosol]. PROt4, no gene assigned.
- Phosphoenolpyruvate [cytosol] + alpha,alpha-Trehalose [extra_organism] → Pyruvate [cytosol] + alpha,alpha'-Trehalose 6-phosphate [cytosol]. TREpts, no gene assigned.
- H2O [cytosol] + ATP [cytosol] + Sulfate [extra_organism] → ADP [cytosol] + Orthophosphate [cytosol] + Sulfate [cytosol] + H+ [cytosol]. SULabc, no gene assigned.
- ADP [cytosol] + Orthophosphate [cytosol] + 4 H+ [extra_organism] → H2O [cytosol] + ATP [cytosol] + 3 H+ [cytosol]. ATP synthase (four protons for one ATP), no gene assigned.
- 2 Ferricytochrome [cytosol] + Ubiquinol-8 [cytosol] → 2 Ferrocytochrome [cytosol] + Ubiquinone-8 [cytosol] + 2 H+ [extra_organism]. ubiquinol--cytochrome c reductase, no gene assigned.
- 2-heptyl-4-quinolone [cytosol] → 2-heptyl-4-quinolone [extra_organism]. HHQ release, no gene assigned.
- H2O [cytosol] + ATP [cytosol] + L-Cysteine [extra_organism] → ADP [cytosol] + Orthophosphate [cytosol] + H+ [cytosol] + L-Cysteine [cytosol]. CYSabc, no gene assigned.
- N-Octanoyl-L-homoserine lactone [cytosol] → N-Octanoyl-L-homoserine lactone [extra_organism]. OHL release, no gene assigned.
- L-Aspartate [extra_organism] + H+ [extra_organism] → L-Aspartate [cytosol] + H+ [cytosol]. L-aspartate transport in via proton symport, no gene assigned.
- NADH [cytosol] + 3 H+ [cytosol] + Ubiquinone-8 [cytosol] → NAD+ [cytosol] + Ubiquinol-8 [cytosol] + 2 H+ [extra_organism]. NADH6, no gene assigned.
- H2O [cytosol] + ATP [cytosol] + H+ [cytosol] + Potassium [extra_organism] → ADP [cytosol] + Orthophosphate [cytosol] + Potassium [cytosol] + 2 H+ [extra_organism]. H+/K+-exchanging ATPase, no gene assigned.
- H2O [cytosol] + ATP [cytosol] + Spermidine [extra_organism] → ADP [cytosol] + Orthophosphate [cytosol] + H+ [cytosol] + Spermidine [cytosol]. SPMDabc, no gene assigned.
- H+ [extra_organism] + Shikimate [extra_organism] → H+ [cytosol] + Shikimate [cytosol]. Shikimate transporter via proton, no gene assigned.
- Malonate [extra_organism] + Sodium [extra_organism] → Malonate [cytosol] + Sodium [cytosol]. malonate transport, no gene assigned.
- H2O [cytosol] + ATP [cytosol] + Orthophosphate [extra_organism] → ADP [cytosol] + 2 Orthophosphate [cytosol] + H+ [cytosol]. phosphate transport via ABC system, no gene assigned.
- H2O [cytosol] + ATP [cytosol] + Putrescine [extra_organism] → ADP [cytosol] + Orthophosphate [cytosol] + H+ [cytosol] + Putrescine [cytosol]. putrescine transport via ABC system, no gene assigned.
- L-Ornithine [cytosol] + Putrescine [extra_organism] ⇌ Putrescine [cytosol] + L-Ornithine [extra_organism]. putrescine/ornithine antiporter, no gene assigned.
- H2O [cytosol] + ATP [cytosol] + L-Ornithine [extra_organism] → ADP [cytosol] + Orthophosphate [cytosol] + L-Ornithine [cytosol] + H+ [cytosol]. ornithine transport via ABC system, no gene assigned.
- H2O [cytosol] + ATP [cytosol] + peptide [extra_organism] → ADP [cytosol] + Orthophosphate [cytosol] + H+ [cytosol] + peptide [cytosol]. peptide transport in via ABC transport, no gene assigned.
- H2O [cytosol] + ATP [cytosol] + Iron [extra_organism] → ADP [cytosol] + Orthophosphate [cytosol] + Iron [cytosol] + H+ [cytosol]. iron (II) transport via ABC system, no gene assigned.
- H2O [cytosol] + ATP [cytosol] + L-Alanine [extra_organism] → ADP [cytosol] + Orthophosphate [cytosol] + L-Alanine [cytosol] + H+ [cytosol]. L-alanine transport via ABC system, no gene assigned.
- H2O [cytosol] + ATP [cytosol] + L-Glutamate [extra_organism] → ADP [cytosol] + Orthophosphate [cytosol] + L-Glutamate [cytosol] + H+ [cytosol]. GLUabc, no gene assigned.
- H2O [cytosol] + ATP [cytosol] + L-Valine [extra_organism] → ADP [cytosol] + Orthophosphate [cytosol] + H+ [cytosol] + L-Valine [cytosol]. VALabc, no gene assigned.
- H+ [cytosol] + Cl- [extra_organism] → Cl- [cytosol] + H+ [extra_organism]. Chloride transport via proton antiprot (2:1), no gene assigned.
- Phosphoenolpyruvate [cytosol] + N-Acetyl-D-glucosamine [extra_organism] → Pyruvate [cytosol] + N-Acetyl-D-glucosamine 6-phosphate [cytosol]. N-Acetyl-D-glucosamine transport via PTS, no gene assigned.
- H2O [cytosol] + ATP [cytosol] + Succinate [extra_organism] → ADP [cytosol] + Orthophosphate [cytosol] + Succinate [cytosol] + H+ [cytosol]. SUCCabc, no gene assigned.
- H2O [cytosol] + ATP [cytosol] + L-Proline [extra_organism] → ADP [cytosol] + Orthophosphate [cytosol] + H+ [cytosol] + L-Proline [cytosol]. L-proline transport via ABC system, no gene assigned.
- L-Aspartate [extra_organism] + 2 H+ [extra_organism] → L-Aspartate [cytosol] + 2 H+ [cytosol]. Aspartate transport via proton symport (2 H), no gene assigned.
- L-Phenylalanine [extra_organism] + H+ [extra_organism] → L-Phenylalanine [cytosol] + H+ [cytosol]. PHEt2r, no gene assigned.
- H+ [extra_organism] + 4-Aminobutanoate [extra_organism] → H+ [cytosol] + 4-Aminobutanoate [cytosol]. ABUTt2, no gene assigned.
- 4-Hydroxy-L-proline [extra_organism] + Sodium [extra_organism] → 4-Hydroxy-L-proline [cytosol] + Sodium [cytosol]. L-Hydroxyproline transport via sodium, no gene assigned.
- Nickel [cytosol] ⇌ Nickel [extra_organism]. nickel transport in/out via permease (no H+), no gene assigned.
- H2O [cytosol] + ATP [cytosol] + Nickel [extra_organism] → ADP [cytosol] + Orthophosphate [cytosol] + H+ [cytosol] + Nickel [cytosol]. nickel transport via ABC system, no gene assigned.
- Magnesium [cytosol] ⇌ Magnesium [extra_organism]. magnesium transport in/out via permease (no H+), no gene assigned.
- H2O [cytosol] + ATP [cytosol] + Magnesium [extra_organism] → ADP [cytosol] + Orthophosphate [cytosol] + H+ [cytosol] + Magnesium [cytosol]. magnesium transport via ABC system irreversible, no gene assigned.
- H+ [extra_organism] + Citrate [extra_organism] + Magnesium [extra_organism] → H+ [cytosol] + Citrate [cytosol] + Magnesium [cytosol]. citrate transport in via Mg complex, no gene assigned.
- H+ [extra_organism] + Fumarate [extra_organism] → H+ [cytosol] + Fumarate [cytosol]. fumarate transport in/out via proton symport, no gene assigned.
- H+ [cytosol] + Fumarate [cytosol] → H+ [extra_organism] + Fumarate [extra_organism]. fumarate transport in/out via proton symport (R), no gene assigned.
- 2 H+ [extra_organism] + Fumarate [extra_organism] → 2 H+ [cytosol] + Fumarate [cytosol]. Fumarate transport via proton symport (2 H), no gene assigned.